Caption: Telomere maintenance mechanisms and metabolic reprogramming cooperatively shape immunotherapy response in sarcomas. The schematic illustrates how distinct telomere maintenance mechanisms (TMMs)—telomerase activation and alternative lengthening of telomeres (ALT)—influence immunotherapy response through metabolic and immune modulation in sarcoma cells. On the left, telomerase activation (TERT) promotes Programmed Death‐Ligand 1 (PD‐L1) expression, contributing to immune suppression and influencing metabolic reprogramming, including alterations in glutamine and arginine metabolism, as well as lactate accumulation. These metabolic changes impair T‐cell function and dendritic cell maturation, further dampening antitumour immunity. On the right, ALT generates neoantigens but simultaneously leads to desensitisation of the cyclic GMP‒AMP synthase (cGAS)‒STING pathway, resulting in immune suppression. Both TMMs converge on metabolic reprogramming, ultimately causing T‐cell dysfunction and altered dendritic cell maturation, which collectively impair effective immunotherapy response. The red downward arrow indicates the net suppression of immunotherapy efficacy driven by these processes
Paper: Telomere–metabolism–immunity axis in sarcoma: Immune evasion mechanisms and therapeutic strategies. Ji‐Yong Sung, et al. Clin Transl Med. 2025 Oct;15(10). PMC12536890, F1
Pathway figure: Telomere maintenance mechanisms and metabolic reprogramming cooperatively shape immunotherapy response in sarcomas
